SND1 (staphylococcal nuclease and tudor domain containing 1)
Signalling relations curated in SPIKE. Organism: Homo sapiens.

Interacts with: IKBKE (IP) [PMID 17353931]; HLA-B (IP) [PMID 17353931]